Caption: Metabolic pathway for biosynthesis of mycobacterial galactan. The pathway can be followed by in vitro reaction using mycobacterial enzyme fractions and UDP-[14C] Galp as a tracer. Glycolipids GL-1 to GL-5 are extracted into CHCl3–CH3OH (2:1), and lipid-linked galactan polymer into more polar solvents.
Paper: Synthetic UDP-furanoses as potent inhibitors of mycobacterial galactan biogenesis. Pauline Peltier, et al. Chem Biol. ;17(12):1356-1366. PMC3012269, F1
Pathway figure: Metabolic pathway for biosynthesis of mycobacterial galactan
